EC 5.3.1.28: D-sedoheptulose-7-phosphate isomerase

Reaction catalysed:
- 2 D-sedoheptulose 7-phosphate = D-glycero-alpha-D-manno-heptose 7-phosphate + D-glycero-beta-D-manno-heptose 7-phosphate
Other names: phosphoheptose isomerase; sedoheptulose-7-phosphate isomerase
Comments:
- In Gram-negative bacteria the enzyme is involved in biosynthesis of ADP-L-glycero-beta-D-manno-heptose, which is utilized for assembly of the lipopolysaccharide inner core.
- In Gram-positive bacteria the enzyme is involved in biosynthesis of GDP-D-glycero-alpha-D-manno-heptose, which is required for assembly of S-layer glycoprotein.
Class: Isomerases (EC 5.-.-.-) > Intramolecular oxidoreductases (EC 5.3.-.-) > Interconverting aldoses and ketoses (EC 5.3.1.-)
Rhea reactions: 2 D-sedoheptulose 7-phosphate = D-glycero-alpha-D-manno-heptose 7-phosphate + D-glycero-beta-D-manno-heptose 7-phosphate (RHEA:27489)
Cofactors recorded on its proteins: Zn(2+) (208)
Pathways recorded on its proteins:
- Carbohydrate biosynthesis; D-glycero-D-manno-heptose 7-phosphate biosynthesis; D-glycero-alpha-D-manno-heptose 7-phosphate and D-glycero-beta-D-manno-heptose 7-phosphate from sedoheptulose 7-phosphate (208)
- Bacterial outer membrane biogenesis; LPS core biosynthesis (15)
- Bacterial outer membrane biogenesis; LOS core biosynthesis (5)
- Capsule biogenesis; capsule polysaccharide biosynthesis (3)
- Cell surface structure biogenesis; S-layer biogenesis (1)
- Lipopolysaccharide biosynthesis; LPS oligosaccharide biosynthesis (1)

Swiss-Prot proteins (208 in 207 organisms):
- Actinobacillus pleuropneumoniae serotype 3 (strain JL03): gmhA (B0BP79)
- Actinobacillus pleuropneumoniae serotype 5b (strain L20): gmhA (A3N0F8)
- Actinobacillus pleuropneumoniae serotype 7 (strain AP76): gmhA (B3H1D8)
- Actinobacillus succinogenes (strain ATCC 55618 / DSM 22257 / CCUG 43843 / 130Z): gmhA (A6VLR0)
- Aeromonas hydrophila subsp. hydrophila (strain ATCC 7966 / DSM 30187 / BCRC 13018 / CCUG 14551 / JCM 1027 / KCTC 2358 / NCIMB 9240 / NCTC 8049): gmhA (A0KIK9)
- Aeromonas salmonicida (strain A449): gmhA (A4SPH9)
- Akkermansia muciniphila (strain ATCC BAA-835 / DSM 22959 / JCM 33894 / BCRC 81048 / CCUG 64013 / CIP 107961 / Muc): gmhA (B2UNE0)
- Aliarcobacter butzleri (strain RM4018) (Arcobacter butzleri): gmhA (A8EVR5)
- Alkalilimnicola ehrlichii (strain ATCC BAA-1101 / DSM 17681 / MLHE-1): gmhA (Q0A6I9)
- Alteromonas mediterranea (strain DSM 17117 / CIP 110805 / LMG 28347 / Deep ecotype): gmhA (B4RXI5)
- Aneurinibacillus thermoaerophilus: gmhA (Q9AGY7)
- Aquifex aeolicus (strain VF5): gmhA (O67054)
- Aromatoleum aromaticum (strain DSM 19018 / LMG 30748 / EbN1) (Azoarcus sp. (strain EbN1)): gmhA (Q5P6Y3)
- Azoarcus olearius: gmhA (A1K3T2)
- Azotobacter vinelandii (strain DJ / ATCC BAA-1303): gmhA (C1DQ86)
- Bordetella avium (strain 197N): gmhA (Q2KU87)
- Bradyrhizobium sp. (strain BTAi1 / ATCC BAA-1182): gmhA (A5EN81)
- Bradyrhizobium sp. (strain ORS 278): gmhA (A4YYB9)
- Buchnera aphidicola subsp. Acyrthosiphon pisum (strain 5A): gmhA (B8D943)
- Buchnera aphidicola subsp. Acyrthosiphon pisum (strain APS) (Acyrthosiphon pisum symbiotic bacterium): gmhA (P57338)
- Buchnera aphidicola subsp. Acyrthosiphon pisum (strain Tuc7): gmhA (B8D7E7)
- Buchnera aphidicola subsp. Schizaphis graminum (strain Sg): gmhA (Q8K9R9)
- Burkholderia mallei (strain ATCC 23344): gmhA (Q9AI36)
- Burkholderia pseudomallei (strain 1710b): gmhA (Q3JP41)
- Burkholderia pseudomallei (strain K96243): gmhA (Q93UJ2)
- Campylobacter concisus (strain 13826): gmhA (A7ZE25)
- Campylobacter jejuni subsp. jejuni serotype O:2 (strain ATCC 700819 / NCTC 11168): gmhA1 (Q9PNE6), gmhA2 (Q9PMN3)
- Campylobacter jejuni subsp. jejuni serotype O:6 (strain 81116 / NCTC 11828): gmhA (A8FMK7)
- Campylobacter lari (strain RM2100 / D67 / ATCC BAA-1060): gmhA (B9KFJ1)
- Chlorobaculum parvum (strain DSM 263 / NCIMB 8327) (Chlorobium vibrioforme subsp. thiosulfatophilum): gmhA (B3QL68)
- Chlorobaculum tepidum (strain ATCC 49652 / DSM 12025 / NBRC 103806 / TLS) (Chlorobium tepidum): gmhA (Q8KAW3)
- Chlorobium chlorochromatii (strain CaD3): gmhA (Q3AUB6)
- Chlorobium limicola (strain DSM 245 / NBRC 103803 / 6330): gmhA (B3EHV1)
- Chlorobium phaeobacteroides (strain DSM 266 / SMG 266 / 2430): gmhA (A1BJG0)
- Chlorobium phaeovibrioides (strain DSM 265 / 1930) (Prosthecochloris vibrioformis (strain DSM 265)): gmhA (A4SGN4)
- Chromohalobacter israelensis (strain ATCC BAA-138 / DSM 3043 / CIP 106854 / NCIMB 13768 / 1H11) (Chromohalobacter salexigens): gmhA (Q1QVF5)
- Citrifermentans bemidjiense (strain ATCC BAA-1014 / DSM 16622 / JCM 12645 / Bem) (Geobacter bemidjiensis): gmhA (B5EGN2)
- Clostridium acetobutylicum (strain ATCC 824 / DSM 792 / JCM 1419 / IAM 19013 / LMG 5710 / NBRC 13948 / NRRL B-527 / VKM B-1787 / 2291 / W): gmhA (Q97EQ4)
- Colwellia psychrerythraea (strain 34H / ATCC BAA-681) (Vibrio psychroerythus): gmhA (Q47VU0)
- Coxiella burnetii (strain CbuG_Q212) (Coxiella burnetii (strain Q212)): gmhA (B6J2U5)
- Coxiella burnetii (strain CbuK_Q154) (Coxiella burnetii (strain Q154)): gmhA (B6J4R0)
- Coxiella burnetii (strain Dugway 5J108-111): gmhA (A9KBY6)
- Coxiella burnetii (strain RSA 331 / Henzerling II): gmhA (A9NAA5)
- Coxiella burnetii (strain RSA 493 / Nine Mile phase I): gmhA (Q83AY4)
- Crocosphaera subtropica (strain ATCC 51142 / BH68) (Cyanothece sp. (strain ATCC 51142)): gmhA (B1WYG5)
- Cronobacter sakazakii (strain ATCC BAA-894) (Enterobacter sakazakii): gmhA (A7MI45)
- Cytophaga hutchinsonii (strain ATCC 33406 / DSM 1761 / CIP 103989 / NBRC 15051 / NCIMB 9469 / D465): gmhA (Q11Y71)
- Dechloromonas aromatica (strain RCB): gmhA (Q47IS3)
- Desulfovibrio desulfuricans (strain ATCC 27774 / DSM 6949 / MB): gmhA (B8J0B1)
- Edwardsiella ictaluri (strain 93-146): gmhA (C5B7W2)
- Enterobacter sp. (strain 638): gmhA (A4W6W5)
- Erwinia tasmaniensis (strain DSM 17950 / CFBP 7177 / CIP 109463 / NCPPB 4357 / Et1/99): gmhA (B2VIQ7)
- Escherichia coli (strain 55989 / EAEC): gmhA (B7LHF3)
- Escherichia coli (strain ATCC 8739 / DSM 1576 / NBRC 3972 / NCIMB 8545 / WDCM 00012 / Crooks): gmhA (B1IPP6)
- Escherichia coli (strain K12 / DH10B): gmhA (B1XD84)
- Escherichia coli (strain K12 / MC4100 / BW2952): gmhA (C4ZRV8)
- Escherichia coli (strain K12): gmhA (P63224)
- Escherichia coli (strain SE11): gmhA (B6HZW0)
- Escherichia coli (strain SMS-3-5 / SECEC): gmhA (B1LHM8)
- Escherichia coli O127:H6 (strain E2348/69 / EPEC): gmhA (B7UJB5)
- Escherichia coli O139:H28 (strain E24377A / ETEC): gmhA (A7ZHY1)
- Escherichia coli O157:H7: gmhA (P63225)
- Escherichia coli O157:H7 (strain EC4115 / EHEC): gmhA (B5Z0M1)
- Escherichia coli O17:K52:H18 (strain UMN026 / ExPEC): gmhA (B7N8A8)
- Escherichia coli O45:K1 (strain S88 / ExPEC): gmhA (B7MC74)
- Escherichia coli O6:H1 (strain CFT073 / ATCC 700928 / UPEC): gmhA (P63226)
- Escherichia coli O6:K15:H31 (strain 536 / UPEC): gmhA (Q0TL93)
- Escherichia coli O7:K1 (strain IAI39 / ExPEC): gmhA (B7NKV9)
- Escherichia coli O8 (strain IAI1): gmhA (B7M252)
- Escherichia coli O81 (strain ED1a): gmhA (B7MQ59)
- Escherichia coli O9:H4 (strain HS): gmhA (A7ZWI6)
- Escherichia fergusonii (strain ATCC 35469 / DSM 13698 / CCUG 18766 / IAM 14443 / JCM 21226 / LMG 7866 / NBRC 102419 / NCTC 12128 / CDC 0568-73): gmhA (B7LW94)
- Fusobacterium nucleatum subsp. nucleatum (strain ATCC 25586 / DSM 15643 / BCRC 10681 / CIP 101130 / JCM 8532 / KCTC 2640 / LMG 13131 / VPI 4355): gmhA (Q8R6A2)
- Geobacter metallireducens (strain ATCC 53774 / DSM 7210 / GS-15): gmhA (Q39X62)
- Geobacter sp. (strain M21): gmhA (C6E6C5)
- Geobacter sulfurreducens (strain ATCC 51573 / DSM 12127 / PCA): gmhA (Q74BF4)
- Geotalea daltonii (strain DSM 22248 / JCM 15807 / FRC-32) (Geobacter daltonii): gmhA (B9M5R7)
- Geotalea uraniireducens (strain Rf4) (Geobacter uraniireducens): gmhA (A5G5G9)
- Glaesserella parasuis serovar 5 (strain SH0165) (Haemophilus parasuis): gmhA (B8F3D3)
- Granulibacter bethesdensis (strain ATCC BAA-1260 / CGDNIH1): gmhA (Q0BRW8)
- Haemophilus ducreyi (strain 35000HP / ATCC 700724): gmhA (O87340)
- Haemophilus influenzae (strain 86-028NP): gmhA (Q4QLB7)
- Haemophilus influenzae (strain ATCC 51907 / DSM 11121 / KW20 / Rd): gmhA (P45093)
- Haemophilus influenzae (strain PittEE): gmhA (A5UCS8)
- Haemophilus influenzae (strain PittGG): gmhA (A5UIU8)
- Halorhodospira halophila (strain DSM 244 / SL1) (Ectothiorhodospira halophila (strain DSM 244 / SL1)): gmhA (A1WYV6)
- Hamiltonella defensa subsp. Acyrthosiphon pisum (strain 5AT): gmhA (C4K7X8)
- Helicobacter hepaticus (strain ATCC 51449 / 3B1): gmhA (Q7VFZ4)
- Helicobacter pylori (strain ATCC 700392 / 26695) (Campylobacter pylori): gmhA (O25528)
- Helicobacter pylori (strain HPAG1): gmhA (Q1CT15)
- Helicobacter pylori (strain J99 / ATCC 700824) (Campylobacter pylori J99): gmhA (Q9ZKZ1)
- Helicobacter pylori (strain P12): gmhA (B6JM81)
- Helicobacter pylori (strain Shi470): gmhA (B2USX3)
- Histophilus somni (strain 2336) (Haemophilus somnus): gmhA (B0USS3)
- Klebsiella pneumoniae subsp. pneumoniae (strain ATCC 700721 / MGH 78578): gmhA (A6T518)
- Klebsiella variicola (strain 342) (Klebsiella pneumoniae): gmhA (B5Y1F4)
- Laribacter hongkongensis (strain HLHK9): gmhA (C1D5I3)
- Leptospira biflexa serovar Patoc (strain Patoc 1 / ATCC 23582 / Paris): gmhA (B0SR27)
- Leptospira biflexa serovar Patoc (strain Patoc 1 / Ames): gmhA (B0SHL8)
- Leptospira borgpetersenii serovar Hardjo-bovis (strain JB197): gmhA (Q04RN4)
- Leptospira borgpetersenii serovar Hardjo-bovis (strain L550): gmhA (Q051Y7)
- Leptospira interrogans serogroup Icterohaemorrhagiae serovar Lai (strain 56601): gmhA (Q8F4E9)
- Leptospira interrogans serogroup Icterohaemorrhagiae serovar copenhageni (strain Fiocruz L1-130): gmhA (Q72RC1)
- Maridesulfovibrio salexigens (strain ATCC 14822 / DSM 2638 / NCIMB 8403 / VKM B-1763) (Desulfovibrio salexigens): gmhA (C6C0L8)
- Methanocaldococcus jannaschii (strain ATCC 43067 / DSM 2661 / JAL-1 / JCM 10045 / NBRC 100440) (Methanococcus jannaschii): gmhA (Q58731)
- Methylibium petroleiphilum (strain ATCC BAA-1232 / LMG 22953 / PM1): gmhA (A2SMC9)
- Methylococcus capsulatus (strain ATCC 33009 / NCIMB 11132 / Bath): gmhA (Q60CC5)
- Mycobacterium bovis (strain ATCC BAA-935 / AF2122/97): gmhA (P0A605)
- Mycobacterium bovis (strain BCG / Pasteur 1173P2): gmhA (A1KET4)
- Mycobacterium bovis (strain BCG / Tokyo 172 / ATCC 35737 / TMC 1019): gmhA (C1AJD9)
- Mycobacterium tuberculosis (strain ATCC 25177 / H37Ra): gmhA (A5TYI7)
- Mycobacterium tuberculosis (strain ATCC 25618 / H37Rv): gmhA (P9WGG1)
- Mycobacterium tuberculosis (strain CDC 1551 / Oshkosh): gmhA (P9WGG0)
- Neisseria gonorrhoeae (strain ATCC 700825 / FA 1090): gmhA (Q5F5E3)
- Neisseria gonorrhoeae (strain NCCP11945): gmhA (B4RQP9)
- Neisseria meningitidis serogroup A / serotype 4A (strain DSM 15465 / Z2491): gmhA (P0A0Y5)
- Neisseria meningitidis serogroup B (strain ATCC BAA-335 / MC58): gmhA (P0A0Y6)
- Neisseria meningitidis serogroup C (strain 053442): gmhA (A9M479)
- Neisseria meningitidis serogroup C / serotype 2a (strain ATCC 700532 / DSM 15464 / FAM18): gmhA (A1KWG6)
- Nitratidesulfovibrio vulgaris (strain ATCC 29579 / DSM 644 / CCUG 34227 / NCIMB 8303 / VKM B-1760 / Hildenborough) (Desulfovibrio vulgaris): gmhA (Q72AV1)
- Nitratidesulfovibrio vulgaris (strain DSM 19637 / Miyazaki F) (Desulfovibrio vulgaris): gmhA (B8DKW0)
- Nitratiruptor sp. (strain SB155-2): gmhA (A6Q4Z5)
- Paramagnetospirillum magneticum (strain ATCC 700264 / AMB-1) (Magnetospirillum magneticum): gmhA (Q2WBD9)
- Pasteurella multocida (strain Pm70): gmhA (P57814)
- Pectobacterium atrosepticum (strain SCRI 1043 / ATCC BAA-672) (Erwinia carotovora subsp. atroseptica): gmhA (Q6D1H3)
- Pectobacterium carotovorum subsp. carotovorum (strain PC1): gmhA (C6DCY7)
- Pelobacter propionicus (strain DSM 2379 / NBRC 103807 / OttBd1): gmhA (A1AV13)
- Pelodictyon phaeoclathratiforme (strain DSM 5477 / BU-1): gmhA (B4SGD2)
- Photorhabdus laumondii subsp. laumondii (strain DSM 15139 / CIP 105565 / TT01) (Photorhabdus luminescens subsp. laumondii): gmhA (Q7N7F7)
- Proteus mirabilis (strain HI4320): gmhA (B4EUT1)
- Pseudoalteromonas atlantica (strain T6c / ATCC BAA-1087): gmhA (Q15PJ1)
- Pseudomonas aeruginosa (strain ATCC 15692 / DSM 22644 / CIP 104116 / JCM 14847 / LMG 12228 / 1C / PRS 101 / PAO1): gmhA (Q9HVZ0)
- Pseudomonas aeruginosa (strain LESB58): gmhA (B7UZK3)
- Pseudomonas aeruginosa (strain UCBPP-PA14): gmhA (Q02H15)
- Pseudomonas entomophila (strain DSM 28517 / CCUG 61470 / CECT 7985 / L48): gmhA (Q1I5A5)
- Pseudomonas fluorescens (strain Pf0-1): gmhA (Q3K731)
- Pseudomonas fluorescens (strain SBW25): gmhA (C3KBY0)
- Pseudomonas paraeruginosa (strain DSM 24068 / PA7) (Pseudomonas aeruginosa (strain PA7)): gmhA (A6VB98)
- Pseudomonas putida (strain ATCC 700007 / DSM 6899 / JCM 31910 / BCRC 17059 / LMG 24140 / F1): gmhA (A5W8R3)
- Pseudomonas putida (strain GB-1): gmhA (B0KFT9)
- Pseudomonas putida (strain W619): gmhA (B1J1X7)
- Pseudomonas syringae pv. syringae (strain B728a): gmhA (Q4ZNX7)
- Psychromonas ingrahamii (strain DSM 17664 / CCUG 51855 / 37): gmhA (A1SUJ5)
- Rhodospirillum rubrum (strain ATCC 11170 / ATH 1.1.1 / DSM 467 / LMG 4362 / NCIMB 8255 / S1): gmhA (Q2RR43)
- Roseiflexus sp. (strain RS-1): gmhA (A5UVV6)
- Salmonella agona (strain SL483): gmhA (B5EWJ3)
- Salmonella choleraesuis (strain SC-B67): gmhA (Q57SU4)
- Salmonella dublin (strain CT_02021853): gmhA (B5FJW2)
- Salmonella enteritidis PT4 (strain P125109): gmhA (B5R470)
- Salmonella gallinarum (strain 287/91 / NCTC 13346): gmhA (B5R5Q7)
- Salmonella heidelberg (strain SL476): gmhA (B4T7P3)
- Salmonella newport (strain SL254): gmhA (B4SVV2)
- Salmonella paratyphi A (strain AKU_12601): gmhA (B5BDQ9)
- Salmonella paratyphi A (strain ATCC 9150 / SARB42): gmhA (Q5PF73)
- Salmonella paratyphi B (strain ATCC BAA-1250 / SPB7): gmhA (A9MY16)
- Salmonella schwarzengrund (strain CVM19633): gmhA (B4TYM6)
- Salmonella typhi: gmhA (P63222)
- Salmonella typhimurium (strain LT2 / SGSC1412 / ATCC 700720): gmhA (P63223)
- Serratia proteamaculans (strain 568): gmhA (A8GAB6)
- Shewanella amazonensis (strain ATCC BAA-1098 / SB2B): gmhA (A1SB02)
- Shewanella baltica (strain OS155 / ATCC BAA-1091): gmhA (A3DA03)
- Shewanella baltica (strain OS185): gmhA (A6WTQ0)
- Shewanella baltica (strain OS195): gmhA (A9L683)
- Shewanella baltica (strain OS223): gmhA (B8EBE0)
- Shewanella denitrificans (strain OS217 / ATCC BAA-1090 / DSM 15013): gmhA (Q12SK9)
- Shewanella frigidimarina (strain NCIMB 400): gmhA (Q088R5)
- Shewanella halifaxensis (strain HAW-EB4): gmhA (B0TL65)
- Shewanella loihica (strain ATCC BAA-1088 / PV-4): gmhA (A3Q9E9)
- Shewanella oneidensis (strain ATCC 700550 / JCM 31522 / CIP 106686 / LMG 19005 / NCIMB 14063 / MR-1): gmhA (Q8EK08)
- Shewanella pealeana (strain ATCC 700345 / ANG-SQ1): gmhA (A8GZ41)
- Shewanella piezotolerans (strain WP3 / JCM 13877): gmhA (B8CNK0)
- Shewanella putrefaciens (strain CN-32 / ATCC BAA-453): gmhA (A4YBR9)
- Shewanella sediminis (strain HAW-EB3): gmhA (A8G184)
- Shewanella sp. (strain ANA-3): gmhA (A0L231)
- Shewanella sp. (strain MR-4): gmhA (Q0HDW8)
- Shewanella sp. (strain MR-7): gmhA (Q0I041)
- Shewanella sp. (strain W3-18-1): gmhA (A1RPP6)
- Shewanella woodyi (strain ATCC 51908 / MS32): gmhA (B1KP81)
- Shigella boydii serotype 18 (strain CDC 3083-94 / BS512): gmhA (B2U3R4)
- Shigella boydii serotype 4 (strain Sb227): gmhA (Q325S4)
- Shigella dysenteriae serotype 1 (strain Sd197): gmhA (Q32JN6)
- Shigella flexneri: gmhA (P63227)
- Shigella sonnei (strain Ss046): gmhA (Q3Z5B4)
- Sodalis glossinidius (strain morsitans): gmhA (Q2NVF5)
- Solidesulfovibrio magneticus (strain ATCC 700980 / DSM 13731 / RS-1) (Desulfovibrio magneticus): gmhA (C4XJU6)
- Streptomyces coelicolor (strain ATCC BAA-471 / A3(2) / M145): gmhA (Q9Z5B6)
- Sulfurimonas denitrificans (strain ATCC 33889 / DSM 1251) (Thiomicrospira denitrificans (strain ATCC 33889 / DSM 1251)): gmhA (Q30T29)
- Synechocystis sp. (strain ATCC 27184 / PCC 6803 / Kazusa): gmhA (Q55797)
- Syntrophotalea carbinolica (strain DSM 2380 / NBRC 103641 / GraBd1) (Pelobacter carbinolicus): gmhA (Q3A538)
- Thermodesulfovibrio yellowstonii (strain ATCC 51303 / DSM 11347 / YP87): gmhA (B5YJT7)
- Thermoplasma acidophilum (strain ATCC 25905 / DSM 1728 / JCM 9062 / NBRC 15155 / AMRC-C165): gmhA (Q9HJV9)
- Thermoplasma volcanium (strain ATCC 51530 / DSM 4299 / JCM 9571 / NBRC 15438 / GSS1): gmhA (Q97A25)
- Thiobacillus denitrificans (strain ATCC 25259 / T1): gmhA (Q3SMI5)
- Tolumonas auensis (strain DSM 9187 / NBRC 110442 / TA 4): gmhA (C4LC62)
- Trichlorobacter lovleyi (strain ATCC BAA-1151 / DSM 17278 / SZ) (Geobacter lovleyi): gmhA (B3E5N0)
- Vibrio cholerae serotype O1 (strain ATCC 39315 / El Tor Inaba N16961): gmhA (Q9KPY2)
- Vibrio parahaemolyticus serotype O3:K6 (strain RIMD 2210633): gmhA (Q87MG7)
- Vibrio vulnificus (strain CMCP6): gmhA (Q8DBC5)
- Wolinella succinogenes (strain ATCC 29543 / DSM 1740 / CCUG 13145 / JCM 31913 / LMG 7466 / NCTC 11488 / FDC 602W) (Vibrio succinogenes): gmhA (Q7M9U0)
- Yersinia enterocolitica serotype O:8 / biotype 1B (strain NCTC 13174 / 8081): gmhA (A1JP02)
- Yersinia pestis: gmhA (Q8ZBY7)
- Yersinia pestis (strain Pestoides F): gmhA (A4TPM1)
- Yersinia pestis bv. Antiqua (strain Angola): gmhA (A9R2Y9)
- Yersinia pestis bv. Antiqua (strain Antiqua): gmhA (Q1C4C6)
- Yersinia pestis bv. Antiqua (strain Nepal516): gmhA (Q1CLE7)
- Yersinia pseudotuberculosis serotype O:1b (strain IP 31758): gmhA (A7FLK2)
- Yersinia pseudotuberculosis serotype O:3 (strain YPIII): gmhA (B1JIJ3)
